MRPL20: innate immunity interactions
Curated in InnateDB. Organism: Homo sapiens.

ZNF22 interacts with MRPL20 (physical association). anti tag coimmunoprecipitation, epithelial cell, embryonic kidney cell line, PMID 26186194